Organism: Homo sapiens
Source: CORUM
Cell line: HEK 293 cells
Purification: coimmunoprecipitation
Reference: PMID 14645668

Subunits (2):
- ADRA1B (adrenoceptor alpha 1B): Alpha-1B adrenergic receptor
- ADRA1D (adrenoceptor alpha 1D): Alpha-1D adrenergic receptor

Complex: ADRA1B-ADRA1D complex
Functions: G protein-coupled receptor signaling pathway; adrenergic receptor signaling pathway
